MNXR172674: ent-sandaracopimaradiene 3-hydroxylase

Reaction: ent-sandaracopimaradien-3beta-ol (MNXM145668) + H2O (WATER) = O2 (MNXM735438) + ent-sandaracopimara-8(14),15-diene (MNXM736447)
Not balanced or not checked.
Compounds:
- ent-sandaracopimaradien-3beta-ol (MNXM145668; chebi:78255), C20H32O, charge 0, SMILES C=C[C@@]1(C)C=C2CC[C@@H]3C(C)(C)[C@H](O)CC[C@@]3(C)[C@@H]2CC1
- H2O (WATER; mnx:WATER), H2O, charge 0, SMILES [H]O[H]
- O2 (MNXM735438; chebi:15379), O2, charge 0, SMILES O=O
- ent-sandaracopimara-8(14),15-diene (MNXM736447; chebi:50061), C20H32, charge 0, SMILES C=C[C@@]1(C)C=C2CC[C@@H]3C(C)(C)CCC[C@@]3(C)[C@@H]2CC1
EC numbers: 1.14.14.70 (ent-sandaracopimaradiene 3-hydroxylase)

The same reaction in each source database:
- SABIO-RK 14865: O2 + ent-Sandaracopimaradiene = H2O + ent-Sandaracopimaradien-3beta-ol
